Relations of Homo sapiens SLC2A1 in PhosphoSitePlus, through Pathway Commons

SLC2A1 has its phosphorylation controlled by ATM [PMID 17525332, 18578522, 19651622, 19664994, 21406692, 21712546 and 10 more].